acrylonitrile degradation II

Source: MetaCyc pathway diagram

Processes:
1. acrylonitrile + 2 H2O => acrylate + ammonium
   catalysed by: aliphatic nitrilase

Identifier: PWY-7309
